# PDZK1-PLCB3-SSTR3 complex

Organism: Homo sapiens
Source: CORUM
Cell line: HEK293 cells
Purification: coimmunoprecipitation; far western blotting; pull down
Reference: PMID 22528496

Phospholipase C-beta (PLC-beta) is a key molecule in G protein-coupled receptor (GPCR)-mediated signaling. The formation of complexes between somatostatin receptors (SSTRs 1-5), PDZK1 (PDZ domain-containing 1), and PLC-beta3 is essential for the specific activation of PLC-beta3 and the subsequent physiologic responses by somatostatin (SST).

Subunits (3):
- PLCB3 (phospholipase C beta 3): 1-phosphatidylinositol 4,5-bisphosphate phosphodiesterase beta-3
- PDZK1 (PDZ domain containing 1): Na(+)/H(+) exchange regulatory cofactor NHE-RF3
- SSTR3 (somatostatin receptor 3): Somatostatin receptor type 3

Functions: G protein-coupled receptor signaling pathway; type 3 somatostatin receptor binding; somatostatin signaling pathway
